Organism: Aggregatibacter aphrophilus NJ8700
Source: RegPrecise 3
Regulator type: Transcription factor
Regulation mode: repressor
Size: 8 genes in 5 operons
Method: comparative genomics reconstruction; positions are relative to the first gene's start codon

Regulated operons:
Operon omp
  Site: TTATTTTTTATCATAAAATAA at -214 (score 6.5)
  omp (NT05HA_2308): Outer membrane receptor protein
Operon znuA
  Site: TTATTTTTCAAAATAAAAAAA at -103 (score 6.4)
  znuA (NT05HA_1414): Zinc ABC transporter, periplasmic-binding protein ZnuA
Operon nagE
  Site: TTATTTTATGGAATCAAAAAA at -36 (score 5.6)
  nagE (NT05HA_0540): PTS system, N-acetylglucosamine-specific IIA component (EC 2.7.1.69) / PTS system, N-acetylglucosamine-specific IIB component (EC 2.7.1.69) / PTS system, N-acetylglucosamine-specific IIC component (EC 2.7.1.69)
Operon rpmE1-rpmJ1
  Sites: TTATTTTTCTATTGAAAATAA at -96 (score 5.8); TTATTTTTCACTAAAAAATAA at -33 (score 6.6)
  rpmE1 (NT05HA_1390): 50S ribosomal protein L31
  rpmJ1 (NT05HA_1389): ribosomal protein L36
Operon ptsH-ptsI-crr
  Site: TTATTTTAGTGTTTTAAATAA at -84 (score 5.6)
  ptsH (NT05HA_0617): Phosphocarrier protein of PTS system
  ptsI (NT05HA_0618): Phosphoenolpyruvate-protein phosphotransferase of PTS system (EC 2.7.3.9)
  crr (NT05HA_0619): PTS system, glucose-specific IIA component (EC 2.7.1.69)

Regulon: NagC regulon
Biological process: N-acetylglucosamine utilization
Effector: N-acetylglucosamine-6-phosphate
Regulator family: ROK
Regulator locus tag: NT05HA_0409
Regulog: NagC - Pasteurellales
